CoA biosynthesis

Organism: Theileria parva Muguga
Source: Library of Apicomplexan Metabolic Pathways (LAMP)

Coenzyme A (CoA) is an important cofactor (acyl-chain carrier) for many cellular functions including the citrate cycle and fatty acid biosynthesis and metabolism. Vitamin B5, also known as pantothenate is the precursor for CoA biosynthesis. Pantothenate synthesis takes place in plants, fungi and some bacteria, whereas animals salvage pantothenate from diet and CoA biosynthesis from pantothenate is present in most organisms. Plasmodium falciparum utilises pantothenate from host and converts it to CoA, whereas Toxoplasma gondii possesses the four enzymes required for the generation of pantothenate from the branched chain amino acid valine. Piroplasma species possess the ability to synthesise CoA from pantothenate, but cannot synthesise pantothenate de novo. The enzymes pantetheine-phosphate adenylyltransferase and holo-[ACP] synthase are missing in the gene models of all three Piroplasma species.

Sources and fates of metabolites:
- substrate Pantothenate, from Host
- product CoA, used in Pyruvate metabolism, Tricarboxylic acid (TCA) cycle
- substrate Methylene-THF, from Recycling of folate
- product THF, used in Recycling of folate
- substrate Cysteine, from Host

Enzymes:
- Dephospho-CoA kinase; EC Number: 2.7.1.24; Gene id: TP01_0811
- Pantothenate kinase; EC Number: 2.7.1.33; Gene id: TP04_0450
- Pantetheine-phosphate adenylyltransferase; EC Number: 2.7.7.3; Gene id: Missing in annotation
- Holo-[acyl-carrier-protein] synthase; EC Number: 2.7.8.7; Gene id: Missing in annotation
- Phosphopantothenoylcysteine decarboxylase; EC Number: 4.1.1.36; Gene id: Missing in annotation
- Phosphopantothenate-cysteine ligase; EC Number: 6.3.2.5; Gene id: Missing in annotation
- Apo-Acyl carrier protein; EC Number: none; Gene id: TP02_0962
